acetohydroxybutyrate (cpd16794) in ModelSEED biochemistry

BiGG 2ahbut

Formed in:
- Pyruvate + H+ + 2-Oxobutyrate <=> CO2 + acetohydroxybutyrate (rxn13006)
Consumed in:
- NADPH + H+ + acetohydroxybutyrate <=> NADP + 2,3-Dihydroxy-3-methylvalerate (rxn13009)